Reaction: 1-22:6(4Z,7Z,10Z,13Z,16Z,19Z)-2-lysophosphatidylcholine (MNXM1091655) + Triacylglycerol (16:0/16:0/18:2(9Z,12Z)) (MNXM1094174) = Phosphatidylcholine(22:6(4Z,7Z,10Z,13Z,16Z,19Z)/18:2(9Z,12Z)) (MNXM1093814) + 1,2-dihexadecanoyl-sn-glycerol (MNXM3132)
Not balanced or not checked.
Compounds:
- 1-22:6(4Z,7Z,10Z,13Z,16Z,19Z)-2-lysophosphatidylcholine (MNXM1091655; biggM:1agpc226)
- Triacylglycerol (16:0/16:0/18:2(9Z,12Z)) (MNXM1094174; biggM:tag160160182n6)
- Phosphatidylcholine(22:6(4Z,7Z,10Z,13Z,16Z,19Z)/18:2(9Z,12Z)) (MNXM1093814; biggM:pc226n3182n6)
- 1,2-dihexadecanoyl-sn-glycerol (MNXM3132; chebi:82929), C35H68O5, charge 0, SMILES CCCCCCCCCCCCCCCC(=O)OC[C@H](CO)OC(=O)CCCCCCCCCCCCCCC

The same reaction in each source database:
- BiGG: 1-22:6(4Z,7Z,10Z,13Z,16Z,19Z)-2-lysophosphatidylcholine + Triacylglycerol (16:0/16:0/18:2(9Z,12Z)) = 1,2-Diacyl-sn-glycerol (dihexadecanoyl, n-C16:0) + Phosphatidylcholine(22:6(4Z,7Z,10Z,13Z,16Z,19Z)/18:2(9Z,12Z))

Names: Phospholipid: diacylglycerol acyltransferase (16:0/16:0/18:2(9Z,12Z))

Source identifiers: BiGG PLDAGAT_PALM_PALM_LNA_PC_8_c
MetaNetX MNXR162067
